Lamc2 (MGI:MGI:99913)
GO-CAM causal activity model. Organism: Mus musculus.

Annotated activities:
- Lamc2 has heparin binding [PMID 11733994]
- Lamc2 has protein binding; input Fbln2 [PMID 11733994]
- Lamc2 has protein binding; input Nid1 [PMID 11733994]
Other statements:
- Lamc2 (located in basement membrane (part of Reichert's membrane)) [PMID 15895400]
- Lamc2 (located in basement membrane (part of capillary)) [PMID 15895400]
- Lamc2 (located in basement membrane (part of decidua)) [PMID 15895400]
- Lamc2 (located in basement membrane (part of embryo)) [PMID 18757743]
- Lamc2 (located in basement membrane) [PMID 11733994]
- Lamc2 (part of laminin-332 trimer) [PMID 9264260]